Regulon: NtrC regulon
Organism: Reinekea sp. MED297
Source: RegPrecise 3
Regulator type: Transcription factor
Regulation mode: activator (repressor)
Size: 5 genes in 3 operons
Method: comparative genomics reconstruction; positions are relative to the first gene's start codon
Biological process: Nitrogen assimilation
Effector: Phosphorylated NtrB, signal histidine kinase
Regulator family: Fis
Regulator locus tag: MED297_03702
Regulog: NtrC - Oceanospirillales/Alteromonadales

Regulated operons:
Operon ntrB-ntrC
  Site: TGCACTATAATAGTGCT at -217 (score 5.3)
  ntrB (MED297_03707): Nitrogen regulation protein NR(II) (EC 2.7.3.-)
  ntrC (MED297_03702): Nitrogen regulation protein NR(I), Fis family
Operon glnK-amtB
  Sites: CGCACCTATACGGTGCG at -332 (score 4.8); CGCCCTAAACTGGTGCG at -314 (score 4.3)
  glnK (MED297_10311): Nitrogen regulatory protein P-II
  amtB (MED297_10316): Ammonium transporter
Operon glnA
  Sites: CGCACCAAAACAGCGCA at -245 (score 4.9); CGCACTTAGTTGGTGCA at -232 (score 4.8)
  glnA (MED297_12572): Glutamine synthetase type I (EC 6.3.1.2)
